Toluene degradation (SABIO-RK pathway)

1. NADP+ + 3-Hydroxybenzyl alcohol <-> H+ + NADPH + 3-Hydroxybenzaldehyde
   With NAD(+) or NADP(+) as acceptor (EC 1.1.1): Arabidopsis thaliana AKR4C9 (Q0PGJ6)
2. Acetate + 2-Hydroxy-2,4-pentadienoate <-> H2O + 2-Hydroxy-6-keto-2,4-heptadienoate
3. H2O + 2-Hydroxy-2,4-pentadienoate <-> 4-Hydroxy-2-oxopentanoate
   2-oxopent-4-enoate hydratase (EC 4.2.1.80): Burkholderia xenovorans LB400 mhpD (Q13VU0); Escherichia coli mhpD (P77608)
   inhibitors (-): Oxalate; Pyruvate
   cofactors: Mg2+; Mn2+
4. NAD+ + 4-Sulfobenzyl alcohol <-> NADH + H+ + 4-Sulfobenzaldehyde
5. 2 Electron-transferring flavoprotein + Benzylsuccinyl-CoA <-> 2 Reduced electron-transferring flavoprotein + E-Phenylitaconyl-CoA
6. Pyruvate + Acetaldehyde <-> 4-Hydroxy-2-oxopentanoate
   4-hydroxy-2-oxovalerate aldolase (EC 4.1.3.39): Burkholderia xenovorans bphI (P51015), TTHB247 (Q53WH9); Burkholderia xenovorans LB400 bphI (P51015), bphJ (Q79AF6); Thermus thermophilus TTHB247 (Q53WH9), TTHB246 (Q53WI0), bphJ (Q79AF6)
   4-hydroxy-2-oxoheptanedioate aldolase (EC 4.1.2.52): Escherichia coli hpcH (Q47098)
   Aldehyde-lyases (EC 4.1.2): Escherichia coli hpcH (Q47098)
   4-hydroxy-4-methyl-2-oxoglutarate aldolase (EC 4.1.3.17): Pseudomonas putida Pput_1361 (A5W059)
   inhibitors (-): 2-Oxobutyrate; 2-Oxopentanoate; 4-Methyl-2-oxopentanoate; Glyoxylate; Oxalate; Pyruvate
   cofactors: Ca2+; Co2+; Coenzyme A; Mg2+; Mn2+; NAD+; NADH; NADP+; Ni2+
7. Pyruvate + Propanal <-> 4-Hydroxy-2-oxohexanoate
   4-hydroxy-2-oxovalerate aldolase (EC 4.1.3.39): Burkholderia xenovorans LB400 bphI (P51015), bphJ (Q79AF6)
   4-hydroxy-2-oxoheptanedioate aldolase (EC 4.1.2.52): Escherichia coli hpcH (Q47098)
   Aldehyde-lyases (EC 4.1.2): Escherichia coli hpcH (Q47098)
   4-hydroxy-2-oxohexanoate aldolase (EC 4.1.3.43): Burkholderia xenovorans bphI (P51015), TTHB247 (Q53WH9); Thermus thermophilus TTHB246 (Q53WI0), bphJ (Q79AF6)
   cofactors: Co2+; Mn2+
8. Pyruvate + Benzaldehyde <-> CO2 + R-Phenylacetylcarbinol
   acetolactate synthase (EC 2.2.1.6): Escherichia coli ilvM (P0ADG1), ilvG (P0DP90)
9. NAD+ + H2O + Benzyl alcohol <-> NADH + H+ + O2 + Toluene
10. NAD+ + Benzyl alcohol <-> NADH + H+ + Benzaldehyde
   alcohol dehydrogenase (EC 1.1.1.1): Brevibacterium sp.; Coturnix coturnix japonica ADH1 (P19631); Homo sapiens ADH1B (P00325), ADH1C (P00326), ADH1A (P07327), ADH4 (P08319), ADH5 (P11766); Macaca mulatta ADH1A (P28469); Rattus norvegicus Adh1 (P06757), Adh5 (P12711); Sulfolobus solfataricus adh (P39462)
   aryl-alcohol dehydrogenase (EC 1.1.1.90): Lactobacillus plantarum lp_3054 (F9USH4)
   cofactors: Zn2+
11. NADH + H+ + O2 + p-Xylene <-> NAD+ + H2O + alpha-Hydroxy-p-xylene
12. O2 + Reduced rubredoxin + p-Xylene <-> H2O + Oxidized rubredoxin + alpha-Hydroxy-p-xylene
13. Succinate + Acceptor <-> Fumarate + Reduced acceptor
   succinate dehydrogenase (ubiquinone) (EC 1.3.5.1): Ascaris suum SDHB (O44074), SDHD1 (P92507), SDHD2 (Q8WSR2), SDHA2 (Q8WSR3); Bos taurus; Neurospora crassa; Rattus norvegicus; Shewanella frigidimarina fccA (P0C278), fccA (Q07WU7)
   fumarate reductase (menaquinone) (EC 1.3.5.4): Escherichia coli; Helicobacter pylori; Mycobacterium bovis; Mycobacterium smegmatis; Mycobacterium tuberculosis
   activators (+): Fumarate; Malonate
   inhibitors (-): Malonate; Oxaloacetate
14. H2O + Acceptor + Benzylamine <-> NH3 + Benzaldehyde + Reduced acceptor
   methylamine dehydrogenase (amicyanin) (EC 1.4.9.1): Paracoccus denitrificans Q8VUS7, qhnDH (Q8VUS8), Q8VUT0
15. O2 + Reduced rubredoxin + o-Xylene <-> H2O + Oxidized rubredoxin + 2-Methylbenzyl alcohol
16. O2 + Reduced rubredoxin + m-Xylene <-> H2O + Oxidized rubredoxin + 3-Methylbenzyl alcohol
17. NADH + H+ + O2 + o-Xylene <-> NAD+ + H2O + 2-Methylbenzyl alcohol
18. NADH + H+ + O2 + m-Xylene <-> NAD+ + H2O + 3-Methylbenzyl alcohol
19. Succinyl-CoA + (R)-2-Benzylsuccinate <-> Succinate + (R)-2-Benzylsuccinyl-CoA
   succinyl-CoA:(R)-benzylsuccinate CoA-transferase (EC 2.8.3.15): Thauera aromatica bbsF (Q9KJE9), bbsE (Q9KJF0)
20. 4-Carboxymethyl-4-methylbut-2-en-1,4-olide <-> 4-Carboxymethyl-3-methylbut-2-en-1,4-olide
21. 4-Carboxymethyl-4-methylbut-2-en-1,4-olide <-> 3-Methyl-cis,cis-hexadienedioate
22. NADH + H+ + O2 + Toluene-4-sulfonate <-> NAD+ + 4-Methylcatechol + HSO3-
23. NAD+ + H+ + 2 Reduced ferredoxin <-> NADH + 2 Oxidized ferredoxin
   ferredoxin---NAD+ reductase (EC 1.18.1.3): Bacillus subtilis yumC (O05268); Clostridium acetobutylicum
   cofactors: FAD
24. NAD+ + H2O + 3-Hydroxybenzaldehyde <-> NADH + H+ + 3-Hydroxybenzoate
   aldehyde dehydrogenase (NAD+) (EC 1.2.1.3): Homo sapiens ALDH2 (P05091)
25. NAD+ + H2O + 4-Sulfobenzaldehyde <-> NADH + H+ + 4-Sulfobenzoate
26. H2O + E-Phenylitaconyl-CoA <-> (Hydroxymethylphenyl)succinyl-CoA
27. H+ + NADPH + O2 + Toluene <-> H2O + NADP+ + o-Cresol
28. Fumarate + Toluene <-> Benzylsuccinate
29. Toluene <-> 4-Cresol
30. H+ + NADPH + O2 + Toluene <-> H2O + NADP+ + 3-Cresol
31. NADH + H+ + O2 + Toluene <-> NAD+ + Toluene-cis-dihydrodiol
32. H2O + NADP+ + Benzaldehyde <-> H+ + NADPH + Benzoate
   aldehyde dehydrogenase (NAD+) (EC 1.2.1.3): Rattus norvegicus Aldh3a1 (P11883)
   aldehyde dehydrogenase [NAD(P)+] (EC 1.2.1.5): Homo sapiens ALDH3A1 (P30838); Saccharomyces cerevisiae
   aminobutyraldehyde dehydrogenase (EC 1.2.1.19): Escherichia coli patD (P77674)
   aldehyde dehydrogenase (NADP+) (EC 1.2.1.4): Arthrobacter nicotinovorans aldh (Q8GAK7); Escherichia coli aldB (P37685)
33. NAD+ + H2O + Benzaldehyde <-> NADH + H+ + Benzoate
   aldehyde dehydrogenase (NAD+) (EC 1.2.1.3): Equus caballus ALDH2 (P12762); Homo sapiens ALDH2 (P05091), ALDH7A1 (P49419); Rattus norvegicus Aldh1a7 (P13601), Aldh1a1 (P51647)
   aldehyde dehydrogenase [NAD(P)+] (EC 1.2.1.5): Homo sapiens; Mus musculus Aldh1a3 (Q9JHW9); Rattus norvegicus; Saccharomyces cerevisiae
   long-chain-aldehyde dehydrogenase (EC 1.2.1.48): Homo sapiens
   aminobutyraldehyde dehydrogenase (EC 1.2.1.19): Escherichia coli patD (P77674)
   L-aminoadipate-semialdehyde dehydrogenase (EC 1.2.1.31): Ctenopharyngodon idella aldh7a1 (P84463)
   fluoroacetaldehyde dehydrogenase (EC 1.2.1.69): Streptomyces cattleya SCAT_0945 (F8JX40)
   alcohol dehydrogenase (EC 1.1.1.1): Homo sapiens
34. NAD+ + alpha-Hydroxy-p-xylene <-> NADH + H+ + p-Tolualdehyde
   aldehyde reductase (EC 1.1.1.21): Candida tenuis
35. NAD+ + 2-Methylbenzyl alcohol <-> NADH + H+ + 2-Methylbenzaldehyde
36. NAD+ + 3-Methylbenzyl alcohol <-> NADH + H+ + 3-Methylbenzaldehyde
   aldehyde reductase (EC 1.1.1.21): Candida tenuis
37. O2 + 4-Methylcatechol <-> 3-Methyl-cis,cis-hexadienedioate
   catechol 1,2-dioxygenase (EC 1.13.11.1): Candida albicans HQD2 (P86029)
38. O2 + 4-Methylcatechol <-> 2-Hydroxy-5-methyl-cis,cis-muconic semialdehyde
39. H2O + Oxidized ferredoxin + 4-Cresol <-> O2 + Ferredoxin + Toluene
40. NAD+ + (Hydroxymethylphenyl)succinyl-CoA <-> NADH + H+ + Benzoylsuccinyl-CoA
41. H+ + NADPH + O2 + o-Cresol <-> H2O + NADP+ + 2,3-Dihydroxytoluene
42. Succinyl-CoA + Benzylsuccinate <-> Succinate + Benzylsuccinyl-CoA
43. O2 + Ferredoxin + 4-Cresol <-> H2O + Oxidized ferredoxin + 4-Hydroxybenzaldehyde
44. H+ + NADPH + O2 + 3-Cresol <-> H2O + NADP+ + 2,3-Dihydroxytoluene
45. NAD+ + Toluene-cis-dihydrodiol <-> NADH + H+ + 2,3-Dihydroxytoluene
46. H2O + NADP+ + p-Tolualdehyde <-> H+ + NADPH + Toluate
47. H2O + NADP+ + 2-Methylbenzaldehyde <-> H+ + NADPH + o-Toluate
48. H2O + NADP+ + 3-Methylbenzaldehyde <-> H+ + NADPH + m-Methylbenzoate
49. NAD+ + H2O + 2-Hydroxy-5-methyl-cis,cis-muconic semialdehyde <-> NADH + H+ + 2-Hydroxy-5-methyl-cis,cis-muconate
50. H2O + 2-Hydroxy-5-methyl-cis,cis-muconic semialdehyde <-> Formate + 2-Hydroxy-cis-hex-2,4-dienoate
51. Coenzyme A + Benzoylsuccinyl-CoA <-> Succinyl-CoA + Benzoyl-CoA
52. O2 + 2,3-Dihydroxytoluene <-> 2-Hydroxy-6-keto-2,4-heptadienoate
   catechol 2,3-dioxygenase (EC 1.13.11.2): Pseudomonas stutzeri cdo (Q8KLV4); Rhodococcus sp.
   biphenyl-2,3-diol 1,2-dioxygenase (EC 1.13.11.39): Burkholderia xenovorans LB400 bphC (P47228)
   3-carboxyethylcatechol 2,3-dioxygenase (EC 1.13.11.16): Cupriavidus necator
53. H2O + NADP+ + 4-Hydroxybenzaldehyde <-> H+ + NADPH + 4-Hydroxybenzoate
   4-hydroxybenzaldehyde dehydrogenase (NADP+) (EC 1.2.1.96): Pseudomonas putida pchA (Q59702)
54. NAD+ + H2O + 4-Hydroxybenzaldehyde <-> NADH + H+ + 4-Hydroxybenzoate
   4-hydroxybenzaldehyde dehydrogenase (NADP+) (EC 1.2.1.96): Pseudomonas putida pchA (Q59702)
55. H+ + NADPH + O2 + Toluate <-> NADP+ + cis-1,2-Dihydroxy-4-methylcyclohexa-3,5-diene-1-carboxylate
56. NADH + H+ + O2 + Toluate <-> NAD+ + cis-1,2-Dihydroxy-4-methylcyclohexa-3,5-diene-1-carboxylate
57. NADH + H+ + O2 + o-Toluate <-> NAD+ + 1,2-Dihydroxy-6-methylcyclohexa-3,5-dienecarboxylate
58. NADH + H+ + O2 + m-Methylbenzoate <-> NAD+ + 1,6-Dihydroxy-5-methylcyclohexa-2,4-dienecarboxylate
59. 2-Hydroxy-5-methyl-cis,cis-muconate <-> 2-Oxo-5-methyl-cis-muconate
60. H2O + 2-Hydroxy-cis-hex-2,4-dienoate <-> 4-Hydroxy-2-oxohexanoate
61. NAD+ + cis-1,2-Dihydroxy-4-methylcyclohexa-3,5-diene-1-carboxylate <-> NADH + H+ + CO2 + 4-Methylcatechol
62. NADP+ + cis-1,2-Dihydroxy-4-methylcyclohexa-3,5-diene-1-carboxylate <-> H+ + NADPH + CO2 + 4-Methylcatechol
63. NAD+ + 1,2-Dihydroxy-6-methylcyclohexa-3,5-dienecarboxylate <-> NADH + H+ + CO2 + 2,3-Dihydroxytoluene
64. NAD+ + 1,6-Dihydroxy-5-methylcyclohexa-2,4-dienecarboxylate <-> NADH + H+ + CO2 + 2,3-Dihydroxytoluene
65. 2-Oxo-5-methyl-cis-muconate <-> CO2 + 2-Hydroxy-cis-hex-2,4-dienoate